# SLC22A20P
Organism: Homo sapiens
Identifier: A6NK97
Protein name: Solute carrier family 22 member 20

Regulation collected from pathway and interaction resources:
E2F4 (Transcription factor E2F4) regulates transcription of SLC22A20P [HTRIdb; PMID 17531812]

Intercellular roles and location: cell surface, receptor, transmembrane, transporter